(GlcNAc)2(Man)6(PP-Dol)1 (cpd21695) in ModelSEED biochemistry

KEGG G10595

Formed in:
- Dolichyl phosphate D-mannose + (GlcNAc)2(Man)5(PP-Dol)1 <=> Dolichyl phosphate + (GlcNAc)2(Man)6(PP-Dol)1 (rxn31499)
Consumed in:
- Dolichyl phosphate D-mannose + (GlcNAc)2(Man)6(PP-Dol)1 <=> Dolichyl phosphate + (GlcNAc)2(Man)7(PP-Dol)1 (rxn31500)